cerecyclin biosynthetic gene cluster from Bacillus cereus (MIBiG BGC0002447)

Organism: Bacillus cereus (NCBI taxon 1396)
Biosynthetic class: ribosomal, RiPP
Locus: MH037333.1, positions 1-8196
Annotation: completeness unknown, quality questionable.

Compounds
cerecyclin: C319H525N85O89S3, 7066.8330 Da; SMILES O=C(NC(C(C)C)C(NC(CO)C(NC(CCCCN)C(NC(CC(C)C)C(NCC(NC(CC1=CNC2=CC=CC=C12)C(NC(C(O)C)C(NCC(NC(C(C)CC)C(NC(CC(N)=O)C(NC(C(C)CC)C(NCC(NC(C(O)C)C(NC(C)C(NC(CC(N)=O)C(NC(C)C(NC(CC(C)C)C(NC(C(C)CC)C(NCC(NC(C)C(NC(CC(C)C)C(NC(CCSC)C(NC(C(O)C)C(NCC(NC(CO)C(NC(CC(O)=O)C(NC(C(C)CC)C(NC(CC3=CNC4=CC=CC=C34)C(NC(C(O)C)C(NC(C)C(NC(C(C)CC)C(NC(CO)C(NC(C(C)C)C(NC(C)C(NCC(NC(CC(C)C)C(NC(C)C(NC(CC5=CC=CC=C5)C(NCC(NCC(NCC(NC(C(C)CC)C(NCC(NC(C(O)C)C(NC(C)C(NC(C(C)CC)C(NC(CO)C(NC(C(O)C)C(NC(C(C)CC)C(NCC(NC(CCCNC(N)=N)C(NC(CCCCN)C(NC(C)C(NC(C(C)CC)C(NC(CCSC)C(NC(CCC(O)=O)C(NC(CCSC)C(NC(C(C)C)C(NC(CCC(O)=O)C(NC(CCCCN)C(NC(C(C)C)C(NCC(NC(CCCCN)C(NC(CCCCN)C(NC(CCCCN)C(NC(C)C(NC(C)C(NC(CCC(N)=O)C(NC6CC7=CNC8=CC=CC=C78)=O)=O)=O)=O)=O)=O)=O)=O)=O)=O)=O)=O)=O)=O)=O)=O)=O)=O)=O)=O)=O)=O)=O)=O)=O)=O)=O)=O)=O)=O)=O)=O)=O)=O)=O)=O)=O)=O)=O)=O)=O)=O)=O)=O)=O)=O)=O)=O)=O)=O)=O)=O)=O)=O)=O)=O)=O)=O)=O)=O)=O)=O)=O)=O)=O)=O)=O)=O)C(C(C)C)NC6=O; bioactivity: Antibiotic (antibacterial), Cytotoxicity; structure evidence: Mass spectrometry [doi:10.1128/msystems.00047-20]

Genes, in cluster order
cycR (QBY34562.1; 194 aa, - strand): CycR
cycE (QBY34563.1; 399 aa, - strand): CycE
cycF (QBY34564.1; 226 aa, - strand): CycF. predicted role: transport
cycG (QBY34565.1; 397 aa, - strand): CycG. predicted role: transport
cycA (QBY34566.1; 74 aa, + strand): CycA. predicted role: biosynthetic; domains TIGR03651
cycB (QBY34567.1; 582 aa, + strand): CycB
cycC (QBY34568.1; 171 aa, + strand): CycC
cycD (QBY34569.1; 243 aa, + strand): CycD. predicted role: transport
cycI (QBY34570.1; 58 aa, + strand): CycI
cycH (QBY34571.1; 225 aa, + strand): CycH

References: doi:10.1128/msystems.00047-20